C1b-C4a:C6a+*-*+O4a:C8y-C8y
KEGG reaction class RC00198 (atom-type changes at the reaction centre, the different atoms and the matched atoms)

## Substrate-product pairs
- Homogentisate / Gentisate aldehyde

## Reactions
- Homogentisate + Oxygen <=> Gentisate aldehyde + CO2 + H2O (R02520)

## Pathways
- Tyrosine metabolism (rn00350)
- Metabolic pathways (rn01100)
- Microbial metabolism in diverse environments (rn01120)
